tabun
organism not stated, Comparative Toxicogenomics Database, MeSH C009374

Tabun results in decreased activity of protein:
- ACHE (PMID 16914529)
- BCHE (PMID 21438612)

Interactions in context:
- 2-O-(3-carboxyl-4-iodosobenzyl)-beta-cyclodextrin inhibits the reaction [tabun results in decreased activity of ACHE protein] (PMID 19800384)
- tabun binds to and results in decreased activity of ACHE protein (PMID 23345579)
- 2-(hydroxyimino)-N,N-dimethyl-N'-propylacetimidamide inhibits the reaction [tabun results in decreased activity of BCHE protein] (PMID 21438612)
- N'-ethyl-2-(hydroxyimino)-N,N-dimethylacetimidamide inhibits the reaction [tabun results in decreased activity of BCHE protein] (PMID 21438612)
- tabun binds to and results in decreased activity of BCHE protein (PMID 23345579)
